The roles of mTORC1 and mTORC2 on Tregs generation, expansion, function, and migration
Cellular Metabolic Regulation in the Differentiation and Function of Regulatory T Cells. Ye Chen, et al. Cells. 2019 Feb;8(2):188. PMC6407031, Figure 2

The roles of mTORC1 and mTORC2 on Tregs generation, expansion, function, and migration. The absence of mTOR signaling dramatically increase Tregs generation, while deleting either mTORC1 or mTORC2 signaling does not lead to the upregulation of Foxp3+ Tregs. mTORC1 and mTORC2 play opposite roles in Tregs function, the absence of main component Raptor of mTORC1 limits Tregs function, and lack of mTORC2 increases Tregs function via promoting the activity of mTORC1. mTORC2 promotes the migration of Tregs to inflammatory sites. However, the effects of mTORC1 on the Tregs migration remain unclear. mTOR signaling is essential for Tregs expansion. Consequently, Slc3a2-deficient Tregs have an impaired mTORC1 pathway and show lower proliferation ability. However, the role of mTORC2 on Tregs expansion remains unclear.

Text mining of the figure suggests these Homo sapiens genes: MAPKAP1, MLST8, MTOR, RICTOR, RPTOR
